MNXR130191: NADH peroxidase

Reaction: alpha-NADH + H(+) + H2O2 = alpha-NAD(+) + 2 H2O
Mass and charge balanced.
Compounds:
- alpha-NADH (MNXM146525; chebi:77176), C21H27N7O14P2, charge -2, SMILES NC(=O)C1=CN([C@H]2O[C@H](COP(=O)([O-])OP(=O)([O-])OC[C@H]3O[C@@H](N4C=NC5=C4N=CN=C5N)[C@H](O)[C@@H]3O)[C@@H](O)[C@H]2O)C=CC1
- H(+) (MNXM1; mnx:PROTON), H, charge 1, SMILES [H+]
- H2O2 (MNXM732620; chebi:16240), H2O2, charge 0, SMILES [H]OO[H]
- alpha-NAD(+) (MNXM166986; chebi:77017), C21H26N7O14P2, charge -1, SMILES NC(=O)C1=CC=C[N+]([C@H]2O[C@H](COP(=O)([O-])OP(=O)([O-])OC[C@H]3O[C@@H](N4C=NC5=C4N=CN=C5N)[C@H](O)[C@@H]3O)[C@@H](O)[C@H]2O)=C1
- H2O (WATER; mnx:WATER), H2O, charge 0, SMILES [H]O[H]
EC numbers: 1.11.1.1 (NADH peroxidase)

The same reaction in each source database:
- SABIO-RK 10971: H+ + H2O2 + alpha-NADH = 2 H2O + alpha-NAD+
